Ortholog: polycomb group RING finger protein 6
KEGG ortholog K11470
Symbol: PCGF6, MBLR

Pathways
Polycomb repressive complex (map03083)
Signaling pathways regulating pluripotency of stem cells (map04550)

Functional classification
KEGG Orthology (KO) > Brite Hierarchies > Protein families: genetic information processing > Chromosome and associated proteins
Chromosome and associated proteins > Eukaryotic type > Histone modification proteins > Polycomb repressive complex (PRC) and associated proteins > Noncanonical PRC1 (PRC1.6)

Genes in model organisms
Homo sapiens (human): PCGF6
Mus musculus (house mouse): Pcgf6
Rattus norvegicus (rat): Pcgf6
Danio rerio (zebrafish): pcgf6

References
Akasaka T et al. MBLR, a new RING finger protein resembling mammalian Polycomb gene products, is regulated by cell cycle-dependent phosphorylation. Genes Cells 7:835-50 (2002) doi:10.1046/j.1365-2443.2002.00565.x
Lee MG et al. Physical and functional association of a trimethyl H3K4 demethylase and Ring6a/MBLR, a polycomb-like protein. Cell 128:877-87 (2007) doi:10.1016/j.cell.2007.02.004
